TSN: pathway-derived functional interactions
Reactome functional interaction network. Organism: Homo sapiens.

- TSN acts on [catalysis] AGO2.
- TSN is functionally linked, without direction, to [same complex] TSNAX.